Pathway: LPS core biosynthesis
Organism: Pseudomonas aeruginosa (strain ATCC 15692 / DSM 22644 / CIP 104116 / JCM 14847 / LMG 12228 / 1C / PRS 101 / PAO1)

Class: Bacterial outer membrane biogenesis

Member: Phosphoheptose isomerase, gene gmhA (PA4425), UniProt Q9HVZ0, EC 5.3.1.28
  2 D-sedoheptulose 7-phosphate = D-glycero-alpha-D-manno-heptose 7-phosphate + D-glycero-beta-D-manno-heptose 7-phosphate [RHEA:27489]
  Cofactors: Zn(2+)
  Location: Cytoplasm
Member: D-glycero-beta-D-manno-heptose-1,7-bisphosphate 7-phosphatase, gene gmhB (PA0006), UniProt Q9I7C0, EC 3.1.3.82
  D-glycero-beta-D-manno-heptose 1,7-bisphosphate + H2O = D-glycero-beta-D-manno-heptose 1-phosphate + phosphate [RHEA:28518]
  Cofactors: Mg(2+), Zn(2+)
  Location: Cytoplasm
  Function: Converts the D-glycero-beta-D-manno-heptose 1,7-bisphosphate intermediate into D-glycero-beta-D-manno-heptose 1-phosphate by removing the phosphate group at the C-7 position.
Member: ADP-L-glycero-D-manno-heptose-6-epimerase, gene hldD (PA3337), UniProt Q9HYQ8, EC 5.1.3.20
  ADP-D-glycero-beta-D-manno-heptose = ADP-L-glycero-beta-D-manno-heptose [RHEA:17577]
  Cofactors: NADP(+)
Member: Bifunctional protein HldE, gene hldE (PA4996), UniProt Q9HUG9, EC 2.7.1.167, 2.7.7.70
  D-glycero-beta-D-manno-heptose 7-phosphate + ATP = D-glycero-beta-D-manno-heptose 1,7-bisphosphate + ADP + H(+) [RHEA:27473]
  D-glycero-beta-D-manno-heptose 1-phosphate + ATP + H(+) = ADP-D-glycero-beta-D-manno-heptose + diphosphate [RHEA:27465]
  Function: Catalyzes the phosphorylation of D-glycero-D-manno-heptose 7-phosphate at the C-1 position to selectively form D-glycero-beta-D-manno-heptose-1,7-bisphosphate.
  Function: Catalyzes the ADP transfer from ATP to D-glycero-beta-D-manno-heptose 1-phosphate, yielding ADP-D-glycero-beta-D-manno-heptose.
Member: Lipopolysaccharide heptosyltransferase 1, gene waaC (PA5011), UniProt Q9HUF5, EC 2.4.99.23
  an alpha-Kdo-(2->4)-alpha-Kdo-(2->6)-lipid A + ADP-L-glycero-beta-D-manno-heptose = an L-alpha-D-Hep-(1->5)-[alpha-Kdo-(2->4)]-alpha-Kdo-(2->6)-lipid A + ADP + H(+) [RHEA:74067]
  Location: Cell inner membrane; Peripheral membrane protein; Cytoplasmic side
  Evidence for the pathway: by similarity
Member: Lipopolysaccharide core heptose(I) kinase WaaP, gene waaP (PA5009), UniProt Q9HUF7, EC 2.7.1.235, 2.7.10.2
  an L-alpha-D-Hep-(1->3)-L-alpha-D-Hep-(1->5)-[alpha-Kdo-(2->4)]-alpha-Kdo-(2->6)-lipid A + ATP = an L-alpha-D-Hep-(1->3)-4-O-phospho-L-alpha-D-Hep-(1->5)-[alpha-Kdo-(2->4)]-alpha-Kdo-(2->6)-lipid A + ADP + H(+) [RHEA:74087] PMID:11741974
  L-tyrosyl-[protein] + ATP = O-phospho-L-tyrosyl-[protein] + ADP + H(+) [RHEA:10596] PMID:11741974
  Cofactors: Mg(2+)
  Regulation: Acylated-acyl carrier protein (acyl-ACP) acts as a very tightly bound cofactor necessary for the production and stability of active WaaP kinase.
  Location: Cytoplasm
  Evidence for the pathway: experimental (PMID:11741974, PMID:21810964)
